Hydrogen sulfide biosynthesis in Pseudomonas aeruginosa (strain UCBPP-PA14)

Class: Sulfur metabolism

Sub-pathway: sulfite from sulfate
Member: Adenosine 5'-phosphosulfate reductase, gene cysH (PA14_41840), UniProt Q02KP7, EC 1.8.4.10
  [thioredoxin]-disulfide + sulfite + AMP + 2 H(+) = adenosine 5'-phosphosulfate + [thioredoxin]-dithiol [RHEA:21976]
  Cofactors: [4Fe-4S] cluster
  Location: Cytoplasm
  Evidence for the pathway: by sequence model
Step 1 of 3: Sulfate adenylyltransferase subunit 2, gene cysD (PA14_57720), UniProt Q02GZ8, EC 2.7.7.4
  sulfate + ATP + H(+) = adenosine 5'-phosphosulfate + diphosphate [RHEA:18133]
  Function: With CysN forms the ATP sulfurylase (ATPS) that catalyzes the adenylation of sulfate producing adenosine 5'-phosphosulfate (APS) and diphosphate, the first enzymatic step in sulfur assimilation pathway. APS synthesis involves the formation of a high-energy phosphoric-sulfuric acid anhydride bond driven by GTP hydrolysis by CysN coupled to ATP hydrolysis by CysD.
  Evidence for the pathway: by sequence model
